Text mining of the figure suggests these Homo sapiens genes: MTOR, INS, IRS1, FLCN, GRB10, TSC2, TSC1, RHEB, HIF1A, STAT3

Caption: (a) Schematic representation of the mTOR signaling pathway before discovery of TSC function. (b) Simplified schematic representation of our current understanding of the mTOR signaling pathway. In normal cells, growth factors or insulin (Ins) activate their cognate receptor tyrosine kinases (RTKs), leading to autophosphorylation. Activated RTKs recruit PI3K, a key enzyme that transduces extracellular signaling into cellular responses by activating serine-threonine kinase Akt. Akt phosphorylates TSC (a complex of two proteins, TSC1 and TSC2), releasing the small GTPase Rheb from TSC suppression, which results in activation of mTORC1. In lymphangioleiomyomatosis (LAM), the TSC1/2 complex is mutationally inactivated and does not suppress Rheb. Activated Rheb and amino acids, through the complex composed of Ragulator, RagA/B, and RagC/D, recruit mTORC1 to the lysosomal surface. Constitutively activated mTORC1 induces metabolic reprogramming by (1) upregulating transcription of HIF1α, thereby modulating the expression of glycolytic enzymes, SREBP transcription factors mediating synthesis of fatty acids and cholesterol, and enzymes of the pentose phosphate pathway (PPP); (2) increasing translation of ribosomal and mitochondrial proteins, thereby inducing ribosomal and mitochondrial biogenesis; and (3) inducing de novo synthesis of proteins, lipids, and nucleotides (purines and pyrimidines). STAT3 is required for LAM cell survival, consistent with a role for the mTORC1-STAT3 axis in regulation of prosurvival genes in TSC1/2-deficient cells.
Paper: Lymphangioleiomyomatosis: A Monogenic Model of Malignancy. Vera P. Krymskaya, et al. Annu Rev Med. ;68:69-83. PMC5663315, F1
Pathway figure: Schematic representation of the mTOR signaling pathway before discovery of TSC function
